Curated chemical-gene interactions, Comparative Toxicogenomics Database
Organism: Homo sapiens

The compound results in increased expression of mRNA mutant form:
- KRAS, PIK3CA, TP53 (PMID 38423379)

The compound results in decreased expression of mRNA:
- BRAF, CDKN1A (PMID 38423379)

The compound results in decreased expression of protein:
- BRAF, CDKN1A (PMID 38423379)

The compound results in increased expression of protein mutant form:
- KRAS, TP53 (PMID 38423379)

The compound results in decreased expression of protein mutant form:
- PIK3CA (PMID 38423379)

Interactions in context:
- [TP53 protein mutant form affects the susceptibility to the compound] which affects the expression of BAX mRNA (PMID 38423379)
- [KRAS protein mutant form affects the susceptibility to the compound] which affects the expression of BRAF protein (PMID 38423379)
- KRAS protein mutant form affects the susceptibility to the compound (PMID 38423379)
- [KRAS protein mutant form affects the susceptibility to the compound] which affects the expression of PIK3CA protein mutant form (PMID 38423379)
- TP53 protein mutant form affects the susceptibility to the compound (PMID 38423379)

Effects on cell and tissue processes:
- the compound results in increased apoptotic process, in HCT116 Cells (PMID 38423379)
- the compound results in increased apoptotic process, in HT29 Cells (PMID 38423379)
- [KRAS protein mutant form affects the susceptibility to the compound] which affects apoptotic process, in HCT116 Cells (PMID 38423379)
- [TP53 protein mutant form affects the susceptibility to the compound] which affects apoptotic process, in HT29 Cells (PMID 38423379)
- the compound results in decreased cell population proliferation, in HCT116 Cells (PMID 38423379)
- the compound results in decreased cell population proliferation, in HT29 Cells (PMID 38423379)
- the compound affects mitotic cell cycle process, in HCT116 Cells (PMID 38423379)
- the compound affects mitotic cell cycle process, in HT29 Cells (PMID 38423379)
- [the compound affects mitotic cell cycle process] which results in increased mitotic G1 phase, in HCT116 Cells (PMID 38423379)
- [the compound affects mitotic cell cycle process] which results in increased mitotic G1 phase, in HT29 Cells (PMID 38423379)
- [KRAS protein mutant form affects the susceptibility to the compound] which affects mitotic cell cycle process, in HCT116 Cells (PMID 38423379)
- [TP53 protein mutant form affects the susceptibility to the compound] which affects mitotic cell cycle process, in HT29 Cells (PMID 38423379)

Compound: damnacanthal (MeSH C079170)
